a (3R)-3-hydroxy-12-methyltridecanoyl-[acp] (cpd48466) in ModelSEED biochemistry

formula C28H52N3O10PR2S, charge 0; SMILES *[NH2+][C@@H](COP(=O)([O-])OCC(C)(C)[C@@H](O)C(=O)NCCC(=O)NCCSC(=O)C[C@H](O)CCCCCCCCC(C)C)C(*)=O

Synonyms: a (3R)-3-hydroxy-12-methyltridecanoyl-[acyl-carrier protein]

MetaCyc 3-Hydroxy-12-Methyltridecanoyl-ACPs

Consumed in:
- a (3R)-3-hydroxy-12-methyltridecanoyl-[acp] <=> H2O + a (2E)-12-methyltridec-2-enoyl-[acp] (rxn57504)
- NADP + a (3R)-3-hydroxy-12-methyltridecanoyl-[acp] <=> NADPH + H+ + a 12-methyl-3-oxotridecanoyl-[acp] (rxn58117)